RHEA:81343: (6R)-5,10-methylene-5,6,7,8-tetrahydrofolate + D-serine + H2O = alpha-(hydroxymethyl)serine + (6S)-5,6,7,8-tetrahydrofolate

Left side:
- (6R)-5,10-methylene-5,6,7,8-tetrahydrofolate [(6R)-5,10-methylenetetrahydrofolate(2−)]: CHEBI:15636; formula C20H21N7O6, charge -2; SMILES Nc1nc2c(c(=O)[nH]1)N1CN(c3ccc(C(=O)N[C@@H](CCC(=O)[O-])C(=O)[O-])cc3)C[C@H]1CN2
- D-serine [D-serine zwitterion]: CHEBI:35247; formula C3H7NO3, charge 0; SMILES [NH3+][C@H](CO)C(=O)[O-]
- H2O [water]: CHEBI:15377; formula H2O, charge 0; SMILES O
Right side:
- alpha-(hydroxymethyl)serine [α-(hydroxymethyl)serine zwitterion]: CHEBI:231831; formula C4H9NO4, charge 0; SMILES [NH3+]C(CO)(CO)C(=O)[O-]
- (6S)-5,6,7,8-tetrahydrofolate [(6S)-5,6,7,8-tetrahydrofolate(2−)]: CHEBI:57453; formula C19H21N7O6, charge -2; SMILES Nc1nc2c(c(=O)[nH]1)N[C@@H](CNc1ccc(C(=O)N[C@@H](CCC(=O)[O-])C(=O)[O-])cc1)CN2
Reaction SMILES (left to right): [H][C@]12CNC3=C(C(=O)NC(N)=N3)N1CN(C1=CC=C(C(=O)N[C@@H](CCC(=O)[O-])C(=O)[O-])C=C1)C2.[NH3+][C@H](CO)C(=O)[O-].[H]O[H]>>[NH3+]C(CO)(CO)C(=O)[O-].NC1=NC2=C(N[C@@H](CNC3=CC=C(C(=O)N[C@@H](CCC(=O)[O-])C(=O)[O-])C=C3)CN2)C(=O)N1
Status: approved, chemically balanced.
Cross-references: MetaCyc RXN-24622

Literature: PMID:38456538
